Organism: Homo sapiens

Complexes listed under this subunit:
- [this subunit] x2 [PDB; PDB:5zkq]

Subunit: PTAFR